Calcium chloride dihydrate (cpd30726) in ModelSEED biochemistry

Synonyms: CaCl2(H2O)2; CaCl2-2H2O

MetaCyc CPD0-2507

Formed in:
- Calcium chloride dihydrate [inside] <=> Calcium chloride dihydrate [outside] (rxn39146)